An enzyme class
Reactions measured:
- L-Asparagine <-> H2O + 3-Cyano-L-alanine
- H2O + 3-Phenylpropionitrile <-> 3-Phenylpropanamide

EC 4.2.1.65, 3-cyanoalanine hydratase (SABIO-RK enzyme)
Other names: L-asparagine hydro-lyase (3-cyanoalanine-forming); beta-cyanoalanine hydrolase; beta-cyanoalanine hydratase; beta-CNAla hydrolase; beta-CNA nitrilase; L-asparagine hydro-lyase
Class: Lyases > Carbon-oxygen lyases > Hydro-lyases